MNXR155856: DM 3dhdchol(c)

Reaction: 3-dehydro-Deoxycholate (MNXM1091752) [side 1] = 3-dehydro-Deoxycholate (MNXM1091752) [side 2]
Mass and charge balanced. Transport between compartments.

The same reaction in each source database:
- BiGG DM_3dhdchol_c (DM 3dhdchol(c)): 3-dehydro-Deoxycholate [model boundary] = 3-dehydro-Deoxycholate [cytosol]
- BiGG EX_3dhdchol_e (EX 3dhdchol(e)): 3-dehydro-Deoxycholate [model boundary] = 3-dehydro-Deoxycholate [extracellular]
